Transcription factors and their control

Organism: Bacillus subtilis 168
Source: SubtiWiki functional category

Parent categories: Information processing > Regulation of gene expression

Sub-categories: Two-component system response regulators; Control of two-component response regulators; PRD-type regulators; Control of PRD-type regulators; Transcription factors/ other; Transcription factor/ other/ based on similarity; Control of transcription factor (other than two-component system)
